lacto-N-biosidase
Rhea reaction RHEA:21568

Enzyme classification: EC 3.2.1.140, lacto-N-biosidase
Equation: beta-D-Gal-(1->3)-beta-D-GlcNAc-(1->3)-beta-D-Gal-(1->4)-D-Glc + H2O = beta-D-galactosyl-(1->3)-N-acetyl-D-glucosamine + lactose
Left side:
- beta-D-Gal-(1->3)-beta-D-GlcNAc-(1->3)-beta-D-Gal-(1->4)-D-Glc [β-D-Gal-(1→3)-β-D-GlcNAc-(1→3)-β-D-Gal-(1→4)-D-Glc]: CHEBI:30248; formula C26H45NO21, charge 0; SMILES CC(=O)N[C@H]1[C@H](O[C@H]2[C@@H](O)[C@@H](CO)O[C@@H](O[C@H]3[C@H](O)[C@@H](O)C(O)O[C@@H]3CO)[C@@H]2O)O[C@H](CO)[C@@H](O)[C@@H]1O[C@@H]1O[C@H](CO)[C@H](O)[C@H](O)[C@H]1O
- H2O [water]: CHEBI:15377; formula H2O, charge 0; SMILES O
Right side:
- beta-D-galactosyl-(1->3)-N-acetyl-D-glucosamine [β-D-Galp-(1→3)-D-GlcpNAc]: CHEBI:27707; formula C14H25NO11, charge 0; SMILES CC(=O)N[C@H]1C(O)O[C@H](CO)[C@@H](O)[C@@H]1O[C@@H]1O[C@H](CO)[C@H](O)[C@H](O)[C@H]1O
- lactose: CHEBI:17716; formula C12H22O11, charge 0; SMILES OC[C@H]1O[C@@H](O[C@H]2[C@H](O)[C@@H](O)C(O)O[C@@H]2CO)[C@H](O)[C@@H](O)[C@H]1O
Reaction SMILES (left to right): CC(=O)N[C@H]1[C@H](O[C@H]2[C@@H](O)[C@@H](CO)O[C@@H](O[C@H]3[C@H](O)[C@@H](O)C(O)O[C@@H]3CO)[C@@H]2O)O[C@H](CO)[C@@H](O)[C@@H]1O[C@@H]1O[C@H](CO)[C@H](O)[C@H](O)[C@H]1O.[H]O[H]>>CC(=O)N[C@H]1C(O)O[C@H](CO)[C@@H](O)[C@@H]1O[C@@H]1O[C@H](CO)[C@H](O)[C@H](O)[C@H]1O.OC[C@H]1O[C@@H](O[C@H]2[C@H](O)[C@@H](O)C(O)O[C@@H]2CO)[C@H](O)[C@@H](O)[C@H]1O
Status: approved, chemically balanced.
Gene Ontology function: GO:0047403 lacto-N-biosidase activity
Cross-references: MetaCyc RXN-8731; KEGG R05166

Enzymes curated in Swiss-Prot (7 proteins, 7 organisms):
- Aquimarina sp. (strain TRL1): HN014_05325, Lacto-N-biosidase/N-acetyllactosaminidase (P0DY29; experimental; PMID:39239753)
- Bifidobacterium bifidum (strain DSM 20082 / JCM 1254 / BCRC 11844 / KCTC 3440 / E319f (Variant a)): lnbB, Lacto-N-biosidase (B3TLD6; physiological direction left-to-right; experimental; PMID:18469123, PMID:23479733)
- Bifidobacterium longum subsp. longum (strain ATCC 15707 / DSM 20219 / JCM 1217 / NCTC 11818 / E194b): lnbX, Lacto-N-biosidase (P0DW93; physiological direction left-to-right; experimental; PMID:23843461)
- Paludibaculum fermentans: IRI77_04675, Lacto-N-biosidase/N-acetyllactosaminidase (A0A7S7NT01; experimental; PMID:39239753)
- Parabacteroides distasonis: HHO38_02500, Lacto-N-biosidase/N-acetyllactosaminidase (A0A7L5EB83; experimental; PMID:39239753)
- Planctomycetales bacterium (strain ZRK34): HED60_03330, Lacto-N-biosidase/N-acetyllactosaminidase (P0DY30; experimental; PMID:39239753)
- Treponema denticola (strain ATCC 35405 / DSM 14222 / CIP 103919 / JCM 8153 / KCTC 15104): TDE_1723, Lacto-N-biosidase/N-acetyllactosaminidase (Q73LY9; experimental; PMID:39239753)

Literature: PMID:1528855, PMID:7689556
